Ortholog: DNA replication licensing factor MCM7
KEGG ortholog K02210
Symbol: MCM7, CDC47
EC: 5.6.2.3

## Pathways
- DNA replication (map03030)
- Homologous recombination (map03440)
- Cell cycle (map04110)
- Cell cycle - yeast (map04111)
- Meiosis - yeast (map04113)

## Functional classification
- KEGG Orthology (KO) > Brite Hierarchies > Protein families: metabolism > Protein phosphatases and associated proteins
- KEGG Orthology (KO) > Brite Hierarchies > Protein families: genetic information processing > DNA replication proteins
- Enzymes > 5. Isomerases > 5.6  Isomerases altering macromolecular conformation > 5.6.2  Enzymes altering nucleic acid conformation > 5.6.2.3  DNA 5'-3' helicase
- Protein phosphatases and associated proteins > Protein serine/threonine phosphatases > Phosphoprotein phosphatases (PPPs) > Protein phosphatase-1 > PP1-interacting proteins (PIPs)
- DNA replication proteins > Eukaryotic type > DNA Replication Initiation Factors > pre-RC (pre-replication complex)

## Genes in model organisms
- Homo sapiens (human): MCM7
- Mus musculus (house mouse): Mcm7
- Drosophila melanogaster (fruit fly): Mcm7
- Caenorhabditis elegans (nematode): mcm-7
- Saccharomyces cerevisiae (budding yeast): MCM7
- Arabidopsis thaliana (thale cress): PRL
- Rattus norvegicus (rat): Mcm7
- Danio rerio (zebrafish): mcm7
- Schizosaccharomyces pombe (fission yeast): mcm7
- Oryza sativa japonica (Japanese rice): MCM7

## Cross-references
- COG: COG1241
- GO: 0042555

## References
- Tsao CC et al. Interaction between human MCM7 and Rad17 proteins is required for replication checkpoint signaling. EMBO J 23:4660-9 (2004) doi:10.1038/sj.emboj.7600463
